Reaction: FMNH2 + 2 H(+) + 1,8-cineole + O2 = 2-exo-hydroxy-1,8-cineole + FMN + H2O
Mass and charge balanced.
Compounds:
- FMNH2 (MNXM1107623; chebi:57618), C17H21N4O9P, charge -2, SMILES CC1=C(C)C=C2C(=C1)NC1=C(NC(=O)NC1=O)N2C[C@H](O)[C@H](O)[C@H](O)COP(=O)([O-])[O-]
- H(+) (MNXM1; mnx:PROTON), H, charge 1, SMILES [H+]
- 1,8-cineole (MNXM734504; chebi:27961), C10H18O, charge 0, SMILES CC1(C)O[C@]2(C)CC[C@H]1CC2
- O2 (MNXM735438; chebi:15379), O2, charge 0, SMILES O=O
- 2-exo-hydroxy-1,8-cineole (MNXM1108171; chebi:16271), C10H18O2, charge 0, SMILES CC1(C)O[C@]2(C)CC[C@H]1C[C@@H]2O
- FMN (MNXM1364147; chebi:17621), C17H21N4O9P, charge 0, SMILES CC1=C(C)C=C2C(=C1)N=C1C(=O)NC(=O)N=C1N2C[C@H](O)[C@H](O)[C@H](O)COP(=O)(O)O
- H2O (WATER; mnx:WATER), H2O, charge 0, SMILES [H]O[H]

The same reaction in each source database:
- MetaCyc: 1,8-cineole + a reduced flavodoxin + dioxygen => 2-endo-hydroxy-1,8-cineole + an oxidized flavodoxin + H2O

Names: 1,8-cineole 2-endo-monooxygenase
EC numbers: 1.14.14.133 (1,8-cineole 2-endo-monooxygenase)
Source identifiers: MetaCyc RXN-13136
MetaNetX MNXR117920
